MNXR200056: reaction in the MetaNetX namespace

Reaction: 2 H(+) (MNXM1) + 13,14-dihydro-15-oxo-prostaglandin F1alpha (MNXM33332) + NADPH (MNXM738702) = 13,14-Dihydro PGF1alpha (MNXM33328) + NADP(+) (MNXM5)
Mass and charge balanced.
Compounds:
- H(+) (MNXM1; mnx:PROTON), H, charge 1, SMILES [H+]
- 13,14-dihydro-15-oxo-prostaglandin F1alpha (MNXM33332; chebi:133411), C20H35O5, charge -1, SMILES CCCCCC(=O)CC[C@@H]1[C@@H](CCCCCCC(=O)[O-])[C@@H](O)C[C@H]1O
- NADPH (MNXM738702; chebi:57783), C21H26N7O17P3, charge -4, SMILES NC(=O)C1=CN([C@@H]2O[C@H](COP(=O)([O-])OP(=O)([O-])OC[C@H]3O[C@@H](N4C=NC5=C4N=CN=C5N)[C@H](OP(=O)([O-])[O-])[C@@H]3O)[C@@H](O)[C@H]2O)C=CC1
- 13,14-Dihydro PGF1alpha (MNXM33328; chebi:172589), C20H38O5, charge 0, SMILES CCCCC[C@H](O)CC[C@@H]1[C@@H](CCCCCCC(=O)O)[C@@H](O)C[C@H]1O
- NADP(+) (MNXM5; chebi:58349), C21H25N7O17P3, charge -3, SMILES NC(=O)C1=CC=C[N+]([C@@H]2O[C@H](COP(=O)([O-])OP(=O)([O-])OC[C@H]3O[C@@H](N4C=NC5=C4N=CN=C5N)[C@H](OP(=O)([O-])[O-])[C@@H]3O)[C@@H](O)[C@H]2O)=C1

The same reaction in each source database:
- MetaCyc RXN-23453: 13,14-dihydro-prostaglandin F1alpha + NADP+ <= 15-dehydro-13,14-dihydro-prostaglandin F1alpha + NADPH + H+
